HSP90
Signalling relations curated in SPIKE. Organism: Homo sapiens.
Generated from the families file

Family with members: HSP90AB1, HSP90AB2P, HSP90B3P, HSP90AB4P, HSP90B1, HSP90AA1
Member of: RISC (complex)
Upstream: HDAC6 activates (+) HSP90 by deacetylation, acting on HSP90B1 [Kekatpure 2009, PMID 19158084]
Upstream: HSF1 activates (+) HSP90 by transcription regulation, acting on HSP90B1 [Morimoto 1998, PMID 9869631]
Downstream: HSP90 activates (+) HIF1A by physical interaction [Isaacs 2002, PMID 12052835]
Downstream: HSP90 activates (+) IKBKG by physical interaction [Shifera 2010, PMID 20301198] [Salminen 2008, PMID 18282612]
Downstream: HSP90 activates (+) WEE1 by physical interaction [Tse 2009, PMID 18820127]
Downstream: HSP90 activates (+) AKT1 by physical interaction [Lanneau 2008, PMID 18266962]
Downstream: HSP90 activates (+) Akt by physical interaction, acting on AKT3 [Lanneau 2008, PMID 18266962]
Interacts with: WEE1 (IP) [PMID 18820127]; IKBKG [PMID 14743216, 20301198]